Caption: Proposed model for the regulation of penicillin biosynthesis and conidiation in response to oxidative stress by PcYap1 and PcRsmA. The model has been elaborated after the results obtained in this work complemented with previously published results with sufficient evidence to be applicable to this outline. In presence of naturally occurring or H2O2-generated ROS, PcYap1 undergoes conformational change, by direct sensing or mediated by peroxiredoxins (Prxs), and locates to the nucleus (see text). In these conditions, PcRsmA senses ROS, probably undergoes conformational change and locates to the nucleus by an unknown mechanism. PcYap1 binds a previously described regulatory sequence in the pcbAB gene promoter (TTAGTAA), while PcRsmA binds to a site 68 bp upstream from the PcYap1-binding site and to a second site in the penDE gene promoter. The two transcription factors positively regulate penicillin biosynthesis. PcRsmA positively regulates transcription of the Pc-yap1 gene. PcYap1 binds to an AP-1 site in the conidiation central regulatory pathway gene brlA and induces its transcription. PcRsmA also stimulates transcription of brlA, through direct (unproven) binding to the promoter or via regulation of Pc-yap1 transcription, or both. Upregulation of the brlA gene triggers conidiation. Both PcYap1 and PcRsmA participate in oxidative stress defense, reducing the amount of ROS in the cell; PcYap1 by directly controlling transcription of several oxidative stress response genes, and PcRsmA by putatively controlling expression of oxidative stress response genes or through regulation of Pc-yap1 transcription, or both. See text for additional details. Created with BioRender.com
Paper: bZIP transcription factors PcYap1 and PcRsmA link oxidative stress response to secondary metabolism and development in Penicillium chrysogenum. W. D. Pérez-Pérez, et al. Microb Cell Fact. 2022;21:50. PMC8977021, F11
Pathway figure: bZIP transcription factors PcYap1 and PcRsmA link oxidative stress response to secondary metabolism and development in Penicillium chrysogenum
